Curated chemical-gene interactions, Comparative Toxicogenomics Database
Organism: Cricetinae

The compound results in increased expression of mRNA:
- CYP11B2 (PMID 9584833)

Interactions in context:
- Nifedipine inhibits the reaction [the compound results in increased expression of CYP11B2 mRNA] (PMID 9584833)

Compound: Potassium Chloride (MeSH D011189)
